Organism: Homo sapiens

Ligands in cell-cell communication lists:
DSC2 (Desmocollin-2): listed by CellChatDB (via LIANA), CellChatDB v2, CellPhoneDB (via LIANA), CellPhoneDB v5, CellTalkDB, Cellinker (via LIANA), ConnectomeDB2025, ICELLNET v2, LRdb, NicheNet v1, NicheNet v2, connectomeDB2020; DESMOSOME signalling; cell-cell contact; Adhesion by Desmosome; adhesion-adhesion; Cell adhesion; plasma membrane ligand; predicted; PMID 27298358
DSC1 (Desmocollin-1): listed by CellChatDB (via LIANA), CellChatDB v2, CellPhoneDB v5, CellTalkDB, Cellinker (via LIANA), ConnectomeDB2025, ICELLNET v2, LRdb, NicheNet v1, NicheNet v2, connectomeDB2020; DESMOSOME signalling; cell-cell contact; Adhesion by Desmosome; adhesion-adhesion; Cell adhesion; plasma membrane ligand; predicted; PMID 27298358
DSC3 (Desmocollin-3): listed by CellChatDB v2, CellTalkDB, ConnectomeDB2025, ICELLNET v2, LRdb, NicheNet v2, connectomeDB2020; DESMOSOME signalling; cell-cell contact; Cell adhesion; plasma membrane ligand; PMID 27298358
[this receptor] (Desmoglein-2): listed by ConnectomeDB2025; inferred from the human pair; PMID 21098030
HMGB2 (High mobility group protein B2): listed by NicheNet v1; predicted
JAG2 (Protein jagged-2): listed by NicheNet v1; predicted
PCDH7 (Protocadherin-7): listed by NicheNet v1; predicted

Receptor: DSG2
Protein name: Desmoglein-2